Curated chemical-gene interactions, Comparative Toxicogenomics Database
Organism: organism not stated

Interactions in context:
- the compound binds to and results in decreased activity of GRM1 protein (PMID 20181581)

Compound: 7-(hydroxyimino)cyclopropan(b)chromen-1a-carbxoylic acid ethyl ester (MeSH C117789)
